Candidate Homo sapiens genes, from OCR of the figure and alias matching: SOD1, SOD3, SOD2

Caption: End metabolic pathway of electron transport chain (ETC), depicting the reduction of oxygen (O2) to water (H2O), and the formation of reactive oxygen species (ROS) as a consequence of its partial reduction: O2 (Superoxide) H2O2 (hydrogen peroxide), OH (hydroxyl radical). Highlighted in gray are shown the enzymes that catalyze the reactions (SOD:Superoxide Dimutase).
Paper: Metabolic Syndrome and Neuroprotection. Melisa Etchegoyen, et al. Front Neurosci. 2018;12:196. PMC5919958, F1
Pathway figure: Metabolic Syndrome and Neuroprotection
